MNXR99408: Fatty acyl ACP synthase n C182ACP mitochondrial

Reaction: CO2 + Octadecynoyl ACP n C182ACP + 4 NADP(+) + acyl carrier protein + 5 H2O = palmitoyl-[acyl-carrier protein] + carboxyacetyl-[acyl-carrier protein] + 2 O2 + 4 NADPH
Not balanced or not checked.
Compounds:
- CO2 (MNXM13; chebi:16526), CO2, charge 0, SMILES O=C=O
- Octadecynoyl ACP n C182ACP (MNXM5248; biggM:ocdcyaACP)
- NADP(+) (MNXM5; chebi:58349), C21H25N7O17P3, charge -3, SMILES NC(=O)C1=CC=C[N+]([C@@H]2O[C@H](COP(=O)([O-])OP(=O)([O-])OC[C@H]3O[C@@H](N4C=NC5=C4N=CN=C5N)[C@H](OP(=O)([O-])[O-])[C@@H]3O)[C@@H](O)[C@H]2O)=C1
- acyl carrier protein (named as in the source reaction)
- H2O (WATER; mnx:WATER), H2O, charge 0, SMILES [H]O[H]
- palmitoyl-[acyl-carrier protein] (MNXM728536; chebi:5697), C16H31OS*, charge 0, SMILES [*]SC(=O)CCCCCCCCCCCCCCC
- carboxyacetyl-[acyl-carrier protein] (MNXM731937; chebi:17330), C3H3O3S*, charge 0, SMILES [*]SC(=O)CC(=O)O
- O2 (MNXM735438; chebi:15379), O2, charge 0, SMILES O=O
- NADPH (MNXM738702; chebi:57783), C21H26N7O17P3, charge -4, SMILES NC(=O)C1=CN([C@@H]2O[C@H](COP(=O)([O-])OP(=O)([O-])OC[C@H]3O[C@@H](N4C=NC5=C4N=CN=C5N)[C@H](OP(=O)([O-])[O-])[C@@H]3O)[C@@H](O)[C@H]2O)C=CC1

The same reaction in each source database:
- BiGG FAS182ACPm (Fatty acyl ACP synthase n C182ACP mitochondrial): Acyl carrier protein + CO2 CO2 + 5 H2O H2O + 4 Nicotinamide adenine dinucleotide phosphate + Octadecynoyl ACP  n C182ACP  C29H51N2O8PRS = 5 H+ + Malonyl-[acyl-carrier protein] + 4 Nicotinamide adenine dinucleotide phosphate - reduced + 2 O2 O2 + Palmitoyl-ACP (n-C16:0ACP)
